Morphological and Transcriptional Characteristics of the Symbiotic Interaction between Pinus massoniana and Suillus bovinus
Morphological and Transcriptional Characteristics of the Symbiotic Interaction between Pinus massoniana and Suillus bovinus. Wanyan Feng, et al. J Fungi (Basel). 2022 Nov;8(11):1162. PMC9699607, F6

Phenylpropanoid biosynthesis pathway with heatmaps showing fold changes in the expression of genes encoding key enzymes in this pathway. (a) Exud vs. NExud; (b) M7 vs. NM7; (c) M28 vs. NM28. Key enzymes encoded by DEGs that were annotated in metabolic pathways are shown in red. An enzyme highlighted in yellow indicates that both upregulated and downregulated genes encode the enzyme. An enzyme that is not highlighted in yellow indicates that no genes encoding the enzyme were annotated. Enzymes: PAL, phenylalanine ammonia-lyase; C4H, cinnamate 4-hydroxylase; 4CL, 4-coumarate:CoA ligase; HCT, hydroxycinnamoyl-CoA shikimate/quinate transferase; C3H, coumarate 3-hydroxylase; CCoAOMT, caffeoyl-CoA-O-methyltransferase; CCR, cinnamoyl CoA reductase; F5H, ferulate 5-hydroxylase; COMT, caffeic acid O-methyltransferase; CAD, cinnamyl alcohol dehydrogenase.
